Organisms with evidence: Bacillus subtilis subsp. subtilis str. 168, Escherichia coli str. K-12 substr. MG1655, Staphylococcus aureus, Bacillus spizizenii str. W23, Escherichia coli
Source: MetaCyc
The source copy stores no step order; order and directions below are inferred from shared metabolites.

Steps:
1. UDP-N-acetyl-α-D-glucosamine + di-trans,octa-cis-undecaprenyl phosphate => N-acetyl-α-D-glucosaminyldiphospho-ditrans,octacis-undecaprenol + UMP (EC 2.7.8.33)
   enzyme: UDP-N-acetylglucosamine—undecaprenyl-phosphate N-acetylglucosaminephosphotransferase [Bacillus subtilis], encoded by tagO (BSU35530); inhibited by a tunicamycin; located in plasma membrane (sensu Gram-positive Bacteria)
   enzyme: UDP-N-acetylglucosamine—undecaprenyl-phosphate N-acetylglucosaminephosphotransferase [Escherichia coli], encoded by rfe (b3784); cofactors: Mg2+; activated by CHAPS; inhibited by a tunicamycin; located in inner membrane (sensu Gram-negative Bacteria), cell wall (sensu Gram-negative Bacteria)
   enzyme: UDP-N-acetylglucosamine—undecaprenyl-phosphate N-acetylglucosaminephosphotransferase [Staphylococcus aureus], encoded by tarO (X5EH87); inhibited by a tunicamycin
   enzyme: undecaprenyl-phosphate N-acetylglucosaminyl 1-phosphate transferase [Bacillus subtilis], encoded by tarO (Q3V4K4); inhibited by a tunicamycin
   enzyme: UDP-N-acetylglucosamine—undecaprenyl-phosphate N-acetylglucosaminephosphotransferase, gene not recorded
   enzyme: UDP-N-acetylglucosamine-undecaprenyl-phosphate N-acetylglucosaminephosphotransferase [Escherichia coli], encoded by wecA
2. GDP-β-L-fucose + N-acetyl-α-D-glucosaminyldiphospho-ditrans,octacis-undecaprenol => beta-L-Fuc-(1->3)-alpha-D-GlcNAc-PP-Und + GDP + H+ (EC 2.4.1.-)
   enzyme: H. pylroi LPS trisaccharide beta-(1,3)-fucosyltransferase, gene not recorded
3. ADP-D-glycero-β-D-manno-heptose + beta-L-Fuc-(1->3)-alpha-D-GlcNAc-PP-Und => alpha-D,D-Hep-(1->3)-beta-L-Fuc-(1->3)-alpha-D-GlcNAc-diphospho-ditrans,octacis-undecaprenol + ADP + H+ (EC 2.4.1.-)
   enzyme: H. pylroi LPS trisaccharide alpha-(1,3)-DD-Hep transferase, gene not recorded
4. UDP-α-D-glucose + alpha-D,D-Hep-(1->3)-beta-L-Fuc-(1->3)-alpha-D-GlcNAc-diphospho-ditrans,octacis-undecaprenol => alpha-D-Glu-(1->6)-alpha-D,D-Hep-(1->3)-beta-L-Fuc-(1->3)-alpha-D-GlcNAc-diphospho-ditrans,octacis-undecaprenol + UDP + H+ (EC 2.4.1.-)
   enzyme: H. pylori lipopolysaccharide alpha-(1,6)-glucosyltransferase, gene not recorded
5. UDP-α-D-glucose + alpha-D-Glu-(1->6)-alpha-D,D-Hep-(1->3)-beta-L-Fuc-(1->3)-alpha-D-GlcNAc-diphospho-ditrans,octacis-undecaprenol => [alpha-D-Glu-(1->6)]2-alpha-D,D-Hep-(1->3)-beta-L-Fuc-(1->3)-alpha-D-GlcNAc-diphospho-ditrans,octacis-undecaprenol + UDP + H+ (EC 2.4.1.-)
   enzyme: H. pylori lipopolysaccharide alpha-(1,6)-glucosyltransferase, gene not recorded
6. UDP-α-D-glucose + [alpha-D-Glu-(1->6)]2-alpha-D,D-Hep-(1->3)-beta-L-Fuc-(1->3)-alpha-D-GlcNAc-diphospho-ditrans,octacis-undecaprenol => [alpha-D-Glu-(1->6)]3-alpha-D,D-Hep-(1->3)-beta-L-Fuc-(1->3)-alpha-D-GlcNAc-diphospho-ditrans,octacis-undecaprenol + UDP + H+ (EC 2.4.1.-)
   enzyme: H. pylori lipopolysaccharide alpha-(1,6)-glucosyltransferase, gene not recorded
7. UDP-α-D-glucose + [alpha-D-Glu-(1->6)]3-alpha-D,D-Hep-(1->3)-beta-L-Fuc-(1->3)-alpha-D-GlcNAc-diphospho-ditrans,octacis-undecaprenol => alpha-D-Glu-(1->3)-[alpha-D-Glu-(1->6)]3-alpha-D,D-Hep-(1->3)-beta-L-Fuc-(1->3)-alpha-D-GlcNAc-diphospho-ditrans,octacis-undecaprenol + UDP + H+ (EC 2.4.1.-)
   no enzyme is linked to this step in the database
8. ADP-D-glycero-β-D-manno-heptose + alpha-D-Glu-(1->3)-[alpha-D-Glu-(1->6)]3-alpha-D,D-Hep-(1->3)-beta-L-Fuc-(1->3)-alpha-D-GlcNAc-diphospho-ditrans,octacis-undecaprenol => alpha-D,D-Hep-(1->3)-alpha-D-Glu-(1->3)-[alpha-D-Glu-(1->6)]3-alpha-D,D-Hep-(1->3)-beta-L-Fuc-(1->3)-alpha-D-GlcNAc-diphospho-ditrans,octacis-undecaprenol + ADP + H+ (EC 2.4.1.-)
   enzyme: alpha-(1,3)-D-glycero-beta-D-manno-heptose transferase, gene not recorded
9. ADP-D-glycero-β-D-manno-heptose + alpha-D,D-Hep-(1->3)-alpha-D-Glu-(1->3)-[alpha-D-Glu-(1->6)]3-alpha-D,D-Hep-(1->3)-beta-L-Fuc-(1->3)-alpha-D-GlcNAc-diphospho-ditrans,octacis-undecaprenol => [alpha-D,D-Hep-(1->3)]2-alpha-D-Glu-(1->3)-[alpha-D-Glu-(1->6)]3-alpha-D,D-Hep-(1->3)-beta-L-Fuc-(1->3)-alpha-D-GlcNAc-diphospho-ditrans,octacis-undecaprenol + ADP + H+ (EC 2.4.1.-)
   enzyme: alpha-(1,3)-D-glycero-beta-D-manno-heptose transferase, gene not recorded
10. ADP-D-glycero-β-D-manno-heptose + [alpha-D,D-Hep-(1->3)]2-alpha-D-Glu-(1->3)-[alpha-D-Glu-(1->6)]3-alpha-D,D-Hep-(1->3)-beta-L-Fuc-(1->3)-alpha-D-GlcNAc-diphospho-ditrans,octacis-undecaprenol => [alpha-D,D-Hep-(1->3)]3-alpha-D-Glu-(1->3)-[alpha-D-Glu-(1->6)]3-alpha-D,D-Hep-(1->3)-beta-L-Fuc-(1->3)-alpha-D-GlcNAc-diphospho-ditrans,octacis-undecaprenol + ADP + H+ (EC 2.4.1.-)
   enzyme: alpha-(1,3)-D-glycero-beta-D-manno-heptose transferase, gene not recorded
11. UDP-N-acetyl-α-D-glucosamine + [alpha-D,D-Hep-(1->3)]3-alpha-D-Glu-(1->3)-[alpha-D-Glu-(1->6)]3-alpha-D,D-Hep-(1->3)-beta-L-Fuc-(1->3)-alpha-D-GlcNAc-diphospho-ditrans,octacis-undecaprenol => alpha-D-GlcNAc-(1->2)-[alpha-D,D-Hep-(1->3)]3-alpha-D-Glu-(1->3)-[alpha-D-Glu-(1->6)]3-alpha-D,D-Hep-(1->3)-beta-L-Fuc-(1->3)-alpha-D-GlcNAc-diphospho-ditrans,octacis-undecaprenol + UDP + H+ (EC 2.4.1.-)
   enzyme: H. pylroi LPS alpha-(1,2)-N-acetylglucosyltransferase, gene not recorded
12. UDP-α-D-galactose + alpha-D-GlcNAc-(1->2)-[alpha-D,D-Hep-(1->3)]3-alpha-D-Glu-(1->3)-[alpha-D-Glu-(1->6)]3-alpha-D,D-Hep-(1->3)-beta-L-Fuc-(1->3)-alpha-D-GlcNAc-diphospho-ditrans,octacis-undecaprenol => beta-D-Gal-(1->4)-alpha-D-GlcNAc-(1->2)-[alpha-D,D-Hep-(1->3)]3-alpha-D-Glu-(1->3)-[alpha-D-Glu-(1->6)]3-alpha-D,D-Hep-(1->3)-beta-L-Fuc-(1->3)-alpha-D-GlcNAc-diphospho-ditrans,octacis-undecaprenol + H+ + UDP (EC 2.4.1.38)
   enzyme: beta-N-acetylglucosaminylglycopeptide beta-1,4-galactosyltransferase, gene not recorded
13. GDP-β-L-fucose + beta-D-Gal-(1->4)-alpha-D-GlcNAc-(1->2)-[alpha-D,D-Hep-(1->3)]3-alpha-D-Glu-(1->3)-[alpha-D-Glu-(1->6)]3-alpha-D,D-Hep-(1->3)-beta-L-Fuc-(1->3)-alpha-D-GlcNAc-diphospho-ditrans,octacis-undecaprenol => beta-D-Gal-(1->4)-[alpha-L-Fuc-(1->3)]-alpha-D-GlcNAc-(1->2)-[alpha-D,D-Hep-(1->3)]3-alpha-D-Glu-(1->3)-[alpha-D-Glu-(1->6)]3-alpha-D,D-Hep-(1->3)-beta-L-Fuc-(1->3)-alpha-D-GlcNAc-diphospho-ditrans,octacis-undecaprenol + H+ + GDP (EC 2.4.1.152)
   enzyme: alpha-(1,3)-fucosyltransferase, gene not recorded
14. UDP-N-acetyl-α-D-glucosamine + beta-D-Gal-(1->4)-[alpha-L-Fuc-(1->3)]-alpha-D-GlcNAc-(1->2)-[alpha-D,D-Hep-(1->3)]3-alpha-D-Glu-(1->3)-[alpha-D-Glu-(1->6)]3-alpha-D,D-Hep-(1->3)-beta-L-Fuc-(1->3)-alpha-D-GlcNAc-diphospho-ditrans,octacis-undecaprenol => alpha-D-GlcNAc-(1->2)-beta-D-Gal-(1->4)-[alpha-L-Fuc-(1->3)]-alpha-D-GlcNAc-(1->2)-[alpha-D,D-Hep-(1->3)]3-alpha-D-Glu-(1->3)-[alpha-D-Glu-(1->6)]3-alpha-D,D-Hep-(1->3)-beta-L-Fuc-(1->3)-alpha-D-GlcNAc-diphospho-ditrans,octacis-undecaprenol + UDP + H+ (EC 2.4.1.-)
   no enzyme is linked to this step in the database
15. UDP-α-D-galactose + alpha-D-GlcNAc-(1->2)-beta-D-Gal-(1->4)-[alpha-L-Fuc-(1->3)]-alpha-D-GlcNAc-(1->2)-[alpha-D,D-Hep-(1->3)]3-alpha-D-Glu-(1->3)-[alpha-D-Glu-(1->6)]3-alpha-D,D-Hep-(1->3)-beta-L-Fuc-(1->3)-alpha-D-GlcNAc-diphospho-ditrans,octacis-undecaprenol => beta-D-Gal-(1->4)-alpha-D-GlcNAc-(1->2)-beta-D-Gal-(1->4)-[alpha-L-Fuc-(1->3)]-alpha-D-GlcNAc-(1->2)-[alpha-D,D-Hep-(1->3)]3-alpha-D-Glu-(1->3)-[alpha-D-Glu-(1->6)]3-alpha-D,D-Hep-(1->3)-beta-L-Fuc-(1->3)-alpha-D-GlcNAc-diphospho-ditrans,octacis-undecaprenol + H+ + UDP (EC 2.4.1.38)
   enzyme: beta-N-acetylglucosaminylglycopeptide beta-1,4-galactosyltransferase, gene not recorded
16. GDP-β-L-fucose + beta-D-Gal-(1->4)-alpha-D-GlcNAc-(1->2)-beta-D-Gal-(1->4)-[alpha-L-Fuc-(1->3)]-alpha-D-GlcNAc-(1->2)-[alpha-D,D-Hep-(1->3)]3-alpha-D-Glu-(1->3)-[alpha-D-Glu-(1->6)]3-alpha-D,D-Hep-(1->3)-beta-L-Fuc-(1->3)-alpha-D-GlcNAc-diphospho-ditrans,octacis-undecaprenol => {beta-D-Gal-(1->4)-[alpha-L-Fuc-(1->3)]-alpha-D-GlcNAc-(1->2)}2-[alpha-D,D-Hep-(1->3)]3-alpha-D-Glu-(1->3)-[alpha-D-Glu-(1->6)]3-alpha-D,D-Hep-(1->3)-beta-L-Fuc-(1->3)-alpha-D-GlcNAc-diphospho-ditrans,octacis-undecaprenol + H+ + GDP (EC 2.4.1.152)
   enzyme: alpha-(1,3)-fucosyltransferase, gene not recorded
17. UDP-N-acetyl-α-D-glucosamine + {beta-D-Gal-(1->4)-[alpha-L-Fuc-(1->3)]-alpha-D-GlcNAc-(1->2)}2-[alpha-D,D-Hep-(1->3)]3-alpha-D-Glu-(1->3)-[alpha-D-Glu-(1->6)]3-alpha-D,D-Hep-(1->3)-beta-L-Fuc-(1->3)-alpha-D-GlcNAc-diphospho-ditrans,octacis-undecaprenol => beta-D-GlcNAc-(1->3)-{beta-D-Gal-(1->4)-[alpha-L-Fuc-(1->3)]-alpha-D-GlcNAc-(1->2)}2-[alpha-D,D-Hep-(1->3)]3-alpha-D-Glu-(1->3)-[alpha-D-Glu-(1->6)]3-alpha-D,D-Hep-(1->3)-beta-L-Fuc-(1->3)-alpha-D-GlcNAc-diphospho-ditrans,octacis-undecaprenol + UDP + H+ (EC 2.4.1.-)
   enzyme: H. pylori LPS beta-(1,3)-N-acetylglucosaminyltransferase, gene not recorded
18. UDP-α-D-galactose + beta-D-GlcNAc-(1->3)-{beta-D-Gal-(1->4)-[alpha-L-Fuc-(1->3)]-alpha-D-GlcNAc-(1->2)}2-[alpha-D,D-Hep-(1->3)]3-alpha-D-Glu-(1->3)-[alpha-D-Glu-(1->6)]3-alpha-D,D-Hep-(1->3)-beta-L-Fuc-(1->3)-alpha-D-GlcNAc-diphospho-ditrans,octacis-undecaprenol => beta-D-Gal-(1->4)-beta-D-GlcNAc-(1->3)-{beta-D-Gal-(1->4)-[alpha-L-Fuc-(1->3)]-alpha-D-GlcNAc-(1->2)}2-[alpha-D,D-Hep-(1->3)]3-alpha-D-Glu-(1->3)-[alpha-D-Glu-(1->6)]3-alpha-D,D-Hep-(1->3)-beta-L-Fuc-(1->3)-alpha-D-GlcNAc-diphospho-ditrans,octacis-undecaprenol + H+ + UDP (EC 2.4.1.38)
   enzyme: beta-N-acetylglucosaminylglycopeptide beta-1,4-galactosyltransferase, gene not recorded
19. GDP-β-L-fucose + beta-D-Gal-(1->4)-beta-D-GlcNAc-(1->3)-{beta-D-Gal-(1->4)-[alpha-L-Fuc-(1->3)]-alpha-D-GlcNAc-(1->2)}2-[alpha-D,D-Hep-(1->3)]3-alpha-D-Glu-(1->3)-[alpha-D-Glu-(1->6)]3-alpha-D,D-Hep-(1->3)-beta-L-Fuc-(1->3)-alpha-D-GlcNAc-diphospho-ditrans,octacis-undecaprenol => beta-D-Gal-(1->4)-[alpha-L-Fuc-(1->3)]-beta-D-GlcNAc-(1->3)-{beta-D-Gal-(1->4)-[alpha-L-Fuc-(1->3)]-alpha-D-GlcNAc-(1->2)}2-[alpha-D,D-Hep-(1->3)]3-alpha-D-Glu-(1->3)-[alpha-D-Glu-(1->6)]3-alpha-D,D-Hep-(1->3)-beta-L-Fuc-(1->3)-alpha-D-GlcNAc-diphospho-ditrans,octacis-undecaprenol + H+ + GDP (EC 2.4.1.152)
   enzyme: alpha-(1,3)-fucosyltransferase, gene not recorded
20. GDP-β-L-fucose + beta-D-Gal-(1->4)-[alpha-L-Fuc-(1->3)]-beta-D-GlcNAc-(1->3)-{beta-D-Gal-(1->4)-[alpha-L-Fuc-(1->3)]-alpha-D-GlcNAc-(1->2)}2-[alpha-D,D-Hep-(1->3)]3-alpha-D-Glu-(1->3)-[alpha-D-Glu-(1->6)]3-alpha-D,D-Hep-(1->3)-beta-L-Fuc-(1->3)-alpha-D-GlcNAc-diphospho-ditrans,octacis-undecaprenol => Helicobacter pylori O-antigen + H+ + GDP (EC 2.4.1.344)
   enzyme: alpha-(1,2)-fucosyltransferase, gene not recorded
21. Helicobacter pylori O-antigen + ATP + H2O => Helicobacter pylori O-antigen [out] + ADP + phosphate + H+ (EC 7.5.2.-)
   enzyme: O-antigen flippase, gene not recorded

Genes (4): tagO, rfe, tarO, wecA

This is the pathway H. pylori 26695 O-antigen biosynthesis

Identifier: PWY2DNV-5
Pathway class: O-Antigen Biosynthesis
Expected taxonomic range: Helicobacter pylori
